Text mining of the figure suggests these Homo sapiens genes: BID, BAX, BAD, BMF, BIK

Caption: Members of the BCL-2 family subdivided according to their function in proapoptotic sensitizers, proapoptotic activators, proapoptotic effectors and antiapoptotic proteins and their role in the intrinsic apoptotic pathway. The effect of BH3 mimetics, such as Venetoclax, is also shown.
Paper: The Growing Role of the BH3 Mimetic Drug Venetoclax in the Therapy of Acute Myeloid Leukemia. Elvira Pelosi, et al. Mediterr J Hematol Infect Dis. 2022;14(1):e2022080. PMC9652018, F1
Pathway figure: Growing Role of the BH3 Mimetic Drug Venetoclax in the Therapy of Acute Myeloid Leukemia
